Category: lymph.node
Organism: Homo sapiens
Source: TFcensus, tissue

Members (31):
1. CBFB, ELF1, EZH1, FLI1, IFI16, IRF1, IRF2, IRF3, IRF4, IRF7, IRF8, LEF1, MAF, MAFB, NR1H3, RFX5, RUNX3, SP110, SPIB, STAT1, STAT4, UBP1, ZBTB1, ZHX2, ZNF217, ZNF22, ZNF266, ZNF274, ZNF451, ZNF83, ZZZ3